Speculated regulatory mechanism of dissolved oxygen tension in B
Mixomics analysis of Bacillus subtilis: effect of oxygen availability on riboflavin production. Junlang Hu, et al. Microb Cell Fact. 2017;16:150. PMC5596917, F13

Speculated regulatory mechanism of dissolved oxygen tension in B. subtilis cells. When the DO concentration decreased (left) ResE can activate ResD, a regulatory protein that can regulate the expression of genes fnr, narK, J, I, H, G and so on. Global regulator FNR was speculated to be responsible for the down-regulated ykgB and up-regulated alsS, which lead to decreased flux through PP pathway, lower riboflavin production and increased flux through glycolysis and overflow metabolism. Nitrate accepted more electrons as genes narK, J, I, H, G were activated. When the DO concentration was high enough (right) ResE will dephosphorylate ResD and enough oxygen molecules can maintain the normal operation of electron transport chain

Automatic matches of the figure's words to Homo sapiens gene names (unchecked): WDTC1, IGFALS
